SULT1B1 (Homo sapiens): relations recorded in Comparative Toxicogenomics Database
This database curates links between chemicals and genes. Its gene-to-gene pairs are inferred by rule, often only because both genes are linked to the same chemical, so the cited papers may not show a direct effect.

SULT1B1 controls consumption of 1-Hydroxypyrene [PMID 24140465]; 17alpha-ethynylestradiol [PMID 10623578]; 4-nitrophenol [PMID 10623578]; 4-nonylphenol [PMID 10623578]; 4-octylphenol [PMID 10623578]; benzyl alcohol [PMID 26663444]; bisphenol A [PMID 10623578]; diethylstilbestrol [PMID 10623578]; lidocaine [PMID 10460806]; triclosan [PMID 30776358].
SULT1B1 has its expression controlled by PPARA [PMID 19710929].
SULT1B1 is affected by 2,3,7,8-tetrachlorodibenzodioxine [PMID 21296121, 22659317]; 3-methyl-3H-imidazo[4,5-f]quinolin-2-amine [PMID 31542801]; Arsenic [PMID 24525453]; N,N-diethyl-m-toluamide [PMID 27091632]; O-methyleugenol [PMID 32234424]; PhIP [PMID 31542801]; S-(1,2-dichlorovinyl)-L-cysteine [PMID 35811015]; aflatoxin B1 [PMID 22100608, 27153756, 31542801]; benzo[a]pyrene [PMID 19770486, 22316170, 27901495, 31542801, 32234424]; bisphenol A [PMID 24214726, 25181051, 31601247, 32145629]; calcitriol [PMID 27107558]; chenodeoxycholic acid [PMID 27174168]; cobalt dichloride [PMID 19320972]; crocidolite asbestos [PMID 25351596]; cyclosporin A [PMID 19770486, 27989131, 33631201]; cyproconazole [PMID 29995386]; dimethylarsinous acid [PMID 23876855]; enilconazole [PMID 32201337]; fipronil [PMID 27091632]; fulvestrant [PMID 31601247]; lipopolysaccharide [PMID 35811015]; methylarsonous acid [PMID 23876855]; nickel atom [PMID 23195993]; paracetamol [PMID 17126469, 18346771, 21807079, 29067470]; perfluorobutanesulfonic acid [PMID 33772556].
SULT1B1 is affected by perfluorooctane-1-sulfonic acid [PMID 27153767, 33772556]; perfluorooctanoic acid [PMID 32588087, 33772556]; phenobarbital [PMID 22258563]; pirinixic acid [PMID 19710929]; polychlorobiphenyl [PMID 21913674]; sodium arsenite [PMID 20371982, 23876855]; valproic acid [PMID 29154799].